# Bphy_4252 regulon

Organism: Burkholderia phymatum STM815
Source: RegPrecise 3
Regulator type: Transcription factor
Size: 2 genes in 2 operons
Method: comparative genomics reconstruction; positions are relative to the first gene's start codon

Regulated operons:
Operon Bphy_4252
  Sites: ATTTTGCATGCAAAAA at -125 (score 5.9); TTTTTGTATGCAAAAT at -7 (score 5.8)
  Bphy_4252: Transcriptional regulator associated with tricarboxylic transport, GntR family
Operon sgaA
  Sites: ATTTTGCATACAAAAA at -154 (score 5.8); TTTTTGCATGCAAAAT at -36 (score 5.9)
  sgaA (Bphy_4253): Serine--glyoxylate aminotransferase (EC 2.6.1.45)

Biological process: Lactate utilization; Glycolate utilization
Regulator family: GntR/Others
Regulator locus tag: Bphy_4252
Regulog: Bphy_4252 - Burkholderia
